Curated lipid reactions of one Homo sapiens enzyme (SwissLipids):

1. 1 17beta-estradiol + 1 3'-phosphoadenosine-5'-phosphosulfate => 1 H+ + 1 adenosine 3',5'-bisphosphate + 1 17beta-estradiol 3-sulfate (RHEA:52373)

Together, these records describe SULT1A1 (Sulfotransferase 1A1, P50225), Homo sapiens.